# LY-510929
Type: synthetic organic

Targets:
1. Peroxisome proliferator-activated receptor-α [PPARA] (agonist; pIC50 7.5; human; PMID 15115385)
2. Peroxisome proliferator-activated receptor-γ [PPARG] (agonist, full agonist, non-selective; pIC50 8.0; human; PMID 3071214, 15115385)